# aadK to bstE operon

Organism: Bacillus subtilis 168
Source: SubtiWiki

Genes in order:
1. aadK (BSU_26790): aminoglycoside 6-adenylyltransferase
2. bstE (BSU_26780): bacillithiol S-transferase
